Dnase2b (MGI:MGI:1913283)
GO-CAM causal activity model. Organism: Mus musculus.

Annotated activities:
- Dnase2b has DNA endonuclease activity [PMID 10497274]
Other statements:
- Dnase2b (located in cytoplasm) [PMID 10497274]
- Dnase2b (located in extracellular region) [PMID 10497274]